bivalirudin
organism not stated, Comparative Toxicogenomics Database, MeSH C074619

Bivalirudin results in decreased activity of protein:
- F2 (PMID 15084542)
